# response regulator ErdR (erdR, PA3604); also called ErdR

Organism: Pseudomonas aeruginosa PAO1
Location: Cytoplasmic
General function: regulation of ethanol catabolic process, regulation of transcription, DNA-templated, phosphorelay signal transduction system
Specific function: phosphorelay response regulator activity, phosphorelay response regulator activity, sequence-specific DNA binding transcription factor activity

## Gene Ontology
Function: phosphorelay response regulator activity; phosphorelay response regulator activity; sequence-specific DNA binding transcription factor activity
Process: regulation of ethanol catabolic process; regulation of transcription, DNA-templated; phosphorelay signal transduction system